# PipR - Streptococcaceae

Organism: Streptococcaceae
Source: RegPrecise 3
Regulator type: Transcription factor
Genomes: Streptococcus pyogenes M1 GAS (2 genes); Streptococcus pneumoniae TIGR4 (2 genes); Streptococcus agalactiae 2603V/R (2 genes); Streptococcus mutans UA159 (2 genes); Streptococcus uberis 0140J (2 genes); Lactococcus lactis subsp. cremoris SK11 (1 genes); Lactococcus lactis subsp. lactis Il1403 (2 genes); Streptococcus thermophilus CNRZ1066 (2 genes); Streptococcus mitis B6 (2 genes); Streptococcus sanguinis SK36 (1 genes); Streptococcus suis 05ZYH33 (2 genes); Streptococcus gordonii str. Challis substr. CH1 (2 genes); Streptococcus dysgalactiae subsp. equisimilis GGS_124 (2 genes); Streptococcus equi subsp. zooepidemicus MGCS10565 (2 genes); Streptococcus gallolyticus UCN34 (2 genes)
Most common sites: TTTAGACATAATGTCCAAA, TTTGGACATTATGTCTAAA, TTTAAACATATTGTCTAAA, TTTAGACAATATGTTTAAA, TTTGAACAGTATGTCCATT, AATGGACATACTGTTCAAA

Regulated gene orthologs, most conserved first:
- pip (Phage infection protein): 14 of 15 genomes (SPy2176, SP_2233, SAG2134, SMU.2133c, SUB1815, L103741, str1993, smi_2079, SSA_2343, SSU05_0261, SGO_0091, SDEG_2115, Sez_1916, GALLO_2230)
- pipR (Transcriptional regulator, TetR family): 14 of 15 genomes (SPy2177, SP_2234, SAG2135, SMU.2134, SUB1816, LACR_0956, L103086, str1995, smi_2080, SSU05_0260, SGO_0090, SDEG_2116, Sez_1917, GALLO_2231)

Biological process: Phage infection protein
Regulator family: TetR
